MNXR166656: photosystem I

Reaction: oxidized [2Fe-2S]-[ferredoxin] + reduced [plastocyanin] + hnu = reduced [2Fe-2S]-[ferredoxin] + oxidized [plastocyanin]
Not balanced or not checked.
Compounds:
- oxidized [2Fe-2S]-[ferredoxin] (MNXM1089881; rheaG:10000)
- reduced [plastocyanin] (MNXM1089885; rheaG:10039)
- hnu (MNXM517; chebi:30212)
- reduced [2Fe-2S]-[ferredoxin] (MNXM1089882; rheaG:10001)
- oxidized [plastocyanin] (MNXM1089886; rheaG:10040)
EC numbers: 1.97.1.12 (photosystem I)

The same reaction in each source database:
- Rhea 30407: reduced [plastocyanin] + hnu + oxidized [2Fe-2S]-[ferredoxin] = oxidized [plastocyanin] + reduced [2Fe-2S]-[ferredoxin]
